Candidate Homo sapiens genes, from OCR of the figure and alias matching: CA1, EIF2A, ATF4

Caption: Schematic diagram of the signalling pathways involved in DEHP-induced β-cell dysfunction. We showed that exposure to 25, 125 or 625 μM DEHP induced persistent ER stress and significant oxidative damage in INS-1 cells, ultimately contributing to cell dysfunction and apoptosis. DEHP caused ER stress in INS-1 cells mainly by elevating transcription and translation of ER chaperone, activation of PERK–ATF4–CHOP signalling pathway, as well as depletion of ER Ca2+. Apart from ER stress, DEHP triggered oxidative stress in INS-1 cells. However, cellular defence differed between cells treated with low and high levels of DEHP. Of DEHP, 5 μM activated Nrf2-mediated antioxidant response, but it also blunted physiological ROS signalling, thereby reducing insulin secretion in INS-1 cells. Of DEHP, 25, 125 or 625 μM degraded Nrf2, blocked the Nrf2-dependent antioxidant defence protection and further increased the production of ROS in INS-1 cells, which resulted in irreversible oxidative damage and cell apoptosis.
Paper: Di(2-ethylhexyl) phthalate-induced apoptosis in rat INS-1 cells is dependent on activation of endoplasmic reticulum stress and suppression of antioxidant protection. Xia Sun, et al. J Cell Mol Med. 2015 Mar;19(3):581-594. PMC4369815, F6
Pathway figure: Schematic diagram of the signalling pathways involved in DEHP-induced Beta-cell dysfunction
